Caption: ZA can inhibit the mevalonate pathway. Farnesyl pyrophosphate synthase (FPPS), as a key regulatory enzyme in the mevalonate pathway, can promote the formation of geranylgeranyl diphosphate (GGPP) from geranyl pyrophosphate synthase (GGPPS) and farnesyl diphosphate (FPP), and GGPP can promote the prenylation of Rab GTPases, this pathway is closely related to the apoptosis of osteoclasts. ZA promotes osteoclast apoptosis by inhibiting the activity of FPPS. In addition, ZA can promote osteoclast apoptosis through reactive oxygen species (ROS). Recent findings suggest that ZA may promote ferroptosis in osteoclasts through p53.
Paper: How zoledronic acid improves osteoporosis by acting on osteoclasts. Biao Wang, et al. Front Pharmacol. 2022;13:961941. PMC9452720, F2
Pathway figure: How zoledronic acid improves osteoporosis by acting on osteoclasts
